MNXR187192: reaction in the MetaNetX namespace

Reaction: a [glycerolipid]-lesquerolate + 2 FERROCYTOCHROME-B5 + O2 = a [glycerolipid]-auricolate + 2 FERRICYTOCHROME-B5 + 2 H2O
Not balanced or not checked.
Compounds:
- a [glycerolipid]-lesquerolate (MNXM147407; metacycM:CPD-17400), C20H37O2*, charge 0, SMILES [*]C(=O)CCCCCCCCC/C=C\C[C@H](O)CCCCCC
- FERROCYTOCHROME-B5 (MNXM726613; seedM:cpd27031), C34H30FeN4O4*, charge -2, SMILES [*][Fe-2]123N4C5=CC6=C(C=C)C(C)=C(C=C7C(C)=C(CCC(=O)[O-])C(=[N+]71)[CH+]C1=C(CCC(=O)[O-])C(C)=C(C=C4C(C=C)=C5C)N12)N63
- O2 (MNXM735438; chebi:15379), O2, charge 0, SMILES O=O
- a [glycerolipid]-auricolate (MNXM147943; metacycM:CPD-17399), C20H35O2*, charge 0, SMILES [*]C(=O)CCCCCCCCC/C=C\C[C@H](O)CC/C=C\CC
- FERRICYTOCHROME-B5 (MNXM726595; seedM:cpd27029), C34H30FeN4O4*, charge -1, SMILES [*][Fe-]123N4C5=CC6=C(C=C)C(C)=C(C=C7C(C)=C(CCC(=O)[O-])C(=[N+]71)[CH+]C1=C(CCC(=O)[O-])C(C)=C(C=C4C(C=C)=C5C)N12)N63
- H2O (WATER; mnx:WATER), H2O, charge 0, SMILES [H]O[H]

The same reaction in each source database:
- ModelSEED rxn46979: O2 + 2 H+ + 2 FERROCYTOCHROME-B5 + CPD-17400 = 2 H2O + 2 FERRICYTOCHROME-B5 + CPD-17399
